sodium thiosulfate (cpd30708) in ModelSEED biochemistry

MetaCyc CPD-22970

Formed in:
- sodium thiosulfate [inside] <=> sodium thiosulfate [outside] (rxn39229)